Organism: Homo sapiens

Regulation collected from pathway and interaction resources:
- PRKCH (Protein kinase C eta type) activates [this gene product] [HPRD, Kinexus, PhosphoSite, SIGNOR, iPTMnet, phosphoELM; PMID 12058027, 11062248, 17962809]
- PRKCH (PRKCH upstream open reading frame 2) activates [this gene product] [HPRD, Kinexus, PhosphoSite, SIGNOR, iPTMnet, phosphoELM; PMID 12058027, 11062248, 17962809]
- [this gene product] ([this gene product]) activates [this gene product] [HPRD, HPRD-phos, PhosphoSite, SIGNOR, iPTMnet, phosphoELM; PMID 11062248, 18691976, 12058027]
- PKD2 (Polycystin-2) acts on [this gene product] [HPRD, Kinexus, PhosphoSite, iPTMnet, phosphoELM; PMID 11062248, 12058027]
- ABL1 (Tyrosine-protein kinase ABL1) activates [this gene product] [KEGG-MEDICUS, dbPTM; PMID 15604256]
- CASK (Peripheral plasma membrane protein CASK) acts on [this gene product] [PhosphoPoint, SPIKE; PMID 15231748]
- CCKBR (Gastrin/cholecystokinin type B receptor) activates [this gene product] [RLIMS-P, Sparser, Wang; PMID 17962809]
- CSNK1D (Casein kinase I isoform delta) acts on [this gene product] [ELM, PhosphoSite, dbPTM, iPTMnet; PMID 17962809]
- CSNK1E (Casein kinase I isoform epsilon) acts on [this gene product] [ELM, PhosphoSite, SPIKE, dbPTM, iPTMnet; PMID 17962809]
- MYC (Myc proto-oncogene protein) inhibits [this gene product] [SPIKE; PMID 17093053]
- PRKCA (Protein kinase C alpha type) activates [this gene product] [HPRD, Kinexus, PhosphoSite, SIGNOR, iPTMnet, phosphoELM; PMID 12058027]
- PRKCE (Protein kinase C epsilon type) activates [this gene product] [HPRD, Kinexus, PhosphoSite, SIGNOR, iPTMnet, phosphoELM; PMID 12058027]
- SRC (Proto-oncogene tyrosine-protein kinase Src) acts on [this gene product] [PhosphoSite, Sparser; PMID 28842658]
- Signalling regulators without a cited paper, each activates [this gene product]: ABL2 [KEGG-MEDICUS]; PXK [PhosphoNetworks, Wang]
- Signalling regulators without a cited paper, each acts on [this gene product]: MYLK [PhosphoPoint]; TYK2 [iPTMnet]
- Small molecules without a cited paper, each acts on [this gene product]: 123631, 176870, 9931954 [CancerDrugsDB]
- Phosphorylation at Tyr87 by SRC [PhosphoSite, Sparser; PMID 28842658]
- Phosphorylation at Ser244 by CSNK1D [PhosphoSite, dbPTM; PMID 17962809]; CSNK1E [PhosphoSite, dbPTM; PMID 17962809]
- Phosphorylation at Tyr438 by ABL1 [dbPTM; PMID 15604256]
- Phosphorylation at Ser706 by PRKCE [HPRD, KEA, PhosphoSite, SIGNOR, phosphoELM; PMID 12058027]; PRKCH [HPRD, KEA, PhosphoSite, SIGNOR, phosphoELM; PMID 12058027]; PRKCH [HPRD, KEA, PhosphoSite, SIGNOR, phosphoELM; PMID 12058027]; PRKCA [HPRD, KEA, PhosphoSite, SIGNOR, phosphoELM; PMID 12058027]
- Phosphorylation at Ser710 by PRKCE [HPRD, KEA, PhosphoSite, SIGNOR, phosphoELM; PMID 12058027]; PRKCH [HPRD, KEA, PhosphoSite, SIGNOR, phosphoELM; PMID 12058027]; PRKCH [HPRD, KEA, PhosphoSite, SIGNOR, phosphoELM; PMID 12058027]; PRKCA [HPRD, KEA, PhosphoSite, SIGNOR, phosphoELM; PMID 12058027]
- Phosphorylation at Ser876 by [this gene product] [HPRD, KEA, PhosphoSite, RLIMS-P, SIGNOR, phosphoELM; PMID 11062248, 18691976, 12058027, 23562655, 25266776]; PKD2 [HPRD, KEA, PhosphoSite, phosphoELM; PMID 11062248, 12058027]; PRKCE [HPRD, KEA, PhosphoSite, SIGNOR, phosphoELM; PMID 12058027]; PRKCH [HPRD, KEA, PhosphoSite, SIGNOR, phosphoELM; PMID 12058027]; PRKCH [HPRD, KEA, PhosphoSite, SIGNOR, phosphoELM; PMID 12058027]; PRKCA [HPRD, PhosphoSite, phosphoELM]
- Binding partners, no direction known: YWHAH [HINT, IntAct, SPIKE; PMID 17962809, 33961781]

Intercellular roles and location: intracellular, plasma membrane, receptor
NetPath pathways: Gastrin; T Cell Receptor (TCR)

Target: PRKD2
Identifier: Q9BZL6
Protein name: Serine/threonine-protein kinase D2